Pathway: protoheme biosynthesis
Organism: Mycobacteroides abscessus (strain ATCC 19977 / DSM 44196 / CCUG 20993 / CIP 104536 / JCM 13569 / NCTC 13031 / TMC 1543 / L948) (Mycobacterium abscessus)

Class: Porphyrin-containing compound metabolism

Member: Coproporphyrin III ferrochelatase, gene cpfC (MAB_2721c), UniProt B1MC29, EC 4.99.1.9
  coproporphyrin III + Fe(2+) => Fe-coproporphyrin III + 2 H(+) [RHEA:49572]
  Location: Cytoplasm
  Evidence for the pathway: by sequence model
